MNXR108020: 3,5-diiodo-L-tyrosine:2-oxoglutarate aminotransferase

Reaction: 2-oxoglutarate + 3,5-diiodo-L-tyrosine = 3-(3,5-diiodo-4-hydroxyphenyl)pyruvate + L-glutamate
Mass and charge balanced.
Compounds:
- 2-oxoglutarate (MNXM1368744; chebi:16810), C5H4O5, charge -2, SMILES O=C([O-])CCC(=O)C(=O)[O-]
- 3,5-diiodo-L-tyrosine (MNXM730786; chebi:57506), C9H8I2NO3, charge -1, SMILES [NH3+][C@@H](CC1=CC(I)=C([O-])C(I)=C1)C(=O)[O-]
- 3-(3,5-diiodo-4-hydroxyphenyl)pyruvate (MNXM2296; chebi:58023), C9H4I2O4, charge -2, SMILES O=C([O-])C(=O)CC1=CC(I)=C([O-])C(I)=C1
- L-glutamate (MNXM741173; chebi:29985), C5H8NO4, charge -1, SMILES [NH3+][C@@H](CCC(=O)[O-])C(=O)[O-]
EC numbers: 2.6.1.24 (diiodotyrosine transaminase)

The same reaction in each source database:
- KEGG R03207 (3,5-diiodo-L-tyrosine:2-oxoglutarate aminotransferase): 3,5-Diiodo-L-tyrosine + 2-Oxoglutarate <=> 3,5-Diiodo-4-hydroxyphenylpyruvate + L-Glutamate
- MetaCyc DIIODOTYROSINE-AMINOTRANSFERASE-RXN: 3,5-diiodo-L-tyrosine + 2-oxoglutarate <=> diiodo-4-hydroxyphenylpyruvate + L-glutamate
- Rhea 19781: 3,5-diiodo-L-tyrosine + 2-oxoglutarate = 3-(3,5-diiodo-4-hydroxyphenyl)pyruvate + L-glutamate
- ModelSEED rxn02294 (3,5-Diiodo-L-tyrosine:2-oxoglutarate aminotransferase; 3,5-diiodo-L-tyrosine:2-oxoglutarate aminotransferase; R03207; diiodotyrosine aminotransferase; diiodotyrosine transaminase; halogenated tyrosine aminotransferase; halogenated tyrosine transaminase): 2-Oxoglutarate + L-Diiodotyrosine = L-Glutamate + 3,5-Diiodo-4-hydroxyphenylpyruvate
